Automatic matches of the figure's words to Homo sapiens gene names (unchecked): SLC38A2, RPTOR, MTOR

Caption: Amino acid transceptor SNAT2 suppression using MeAIB impaired skeletal muscle cell growth and differentiation by modulating cell viability and the cell cycle. MeAIB = α-methylaminoisobutyric acid; SNAT2 = sodium-coupled neutral amino acid transporter 2; LAT1 = system L amino acid transporter 1; hVps34 = vacuolar protein sorting 34; mTORC1 = mammalian target of rapamycin complex 1.
Paper: A selectively suppressing amino acid transporter: Sodium-coupled neutral amino acid transporter 2 inhibits cell growth and mammalian target of rapamycin complex 1 pathway in skeletal muscle cells. Lingyu Zhang, et al. Anim Nutr. 2020 Dec;6(4):513-520. PMC7750797, F7
Pathway figure: Amino acid transceptor SNAT2 suppression using MeAIB impaired skeletal muscle cell growth and differentiation by modulating cell viability and the cell cycle
